Pathway figure: Effects of 3-NOP on microbe–microbe and host–microbe interactions in the rumen of calves
Paper: Methanogenesis inhibition remodels microbial fermentation and stimulates acetogenesis in ruminants. Gaofeng Ni, et al. Proc Natl Acad Sci U S A. 2025 Oct 6;122(41). PMC12541428, F6

Caption: Summary of effects of 3-NOP on microbe–microbe and host–microbe interactions in the rumen of calves. (A) H2 transfer between H2-sensing fermenters (i.e., fermenters encoding group C [FeFe] hydrogenases) and H2 oxidizers (methanogens and acetogens) in the rumen of untreated calves (low in situ H2 concentrations) and 3-NOP treated calves (high in situ H2 concentrations). The displayed fermentation pathway is based on the model rumen fermenter Ruminococcus albus (6, 63). However, the genomic potential of MAGs encoding group C [FeFe]-hydrogenases varies (Dataset S5), and as such, the response to high H2 concentrations can be more diverse. We depict a potential link from ethanol to valerate and caproate based on previous literature (38, 55–57, 84), as detailed in SI Appendix, Fig. S5. Green arrows indicate pathways that are more prominent at higher H2 concentrations (3-NOP treatments). The red crosses indicate that 3-NOP inhibits the MCR resulting in reduced CH4 production and H2 consumption by methanogens. (B) Metabolic interactions between ruminal microbes and calves treated with or without 3-NOP. Bar plots for each group indicate relative changes in abundance based on metagenomic (Left) and metatranscriptomic (Right) mapping (Figs. 2D and 4A and SI Appendix, Fig. S6). Relative changes in measured gas emissions and SCFA concentrations in ruminal fluids across treatment groups are shown (*CO2 concentrations reflect host respiration and belching), and the smaller size of the bar plots for valerate and caproate indicate that the concentration of these two SCFAs in all treatments was lower compared to the main SCFAs (acetate, propionate, and butyrate) (Fig. 1). Intermediates (depicted in brown) occasionally accumulated to detectable concentrations especially in 3-NOP treated groups (Dataset S1)
